Organism: Homo sapiens
Source: UniProt tissue, tissue

Members (8):
- ATP6V1B1, ATP6V1B2, ATP6V1E1, ATP6V1G1, C4orf46, KCNJ16, SLC12A3, SLC41A1

Category: Distal convoluted tubules